EC 4.1.1.11: aspartate 1-decarboxylase (BRENDA) (part 1 of 4)
Reaction: L-aspartate = beta-Alanine + CO2
Class: Lyases > Carbon-carbon lyases > Carboxy-lyases
Synonyms: More, L-Aspartate alpha-decarboxylase, Aspartic alpha-decarboxylase, L-Aspartate-alpha-decarboxylase, ADC, Aspartate alpha-decarboxylase, PanD, ACD, Dgad2, AspDC, MJ0050, PLP-dependent L-aspartate decarboxylase, MfnA, pyruvoyl-dependent l-aspartate alpha-decarboxylase, aspartate decarboxylase, MtbADC, aspartate-alpha-decarboxylase, PF1159, ADCE, ADCCg, ADCBs, ADCC.g, TK1814, BsADC, CgADC, BmADC, GcADC
BRENDA pathways: alanine metabolism
KEGG pathways: Biosynthesis of secondary metabolites; Pantothenate and CoA biosynthesis; beta-Alanine metabolism
MetaCyc pathways: beta-alanine biosynthesis III

Williamson, J.M. L-Aspartate alpha-decarboxylase (1985), Methods Enzymol., 113, 589-595.
Organisms: Escherichia coli, Escherichia coli B / ATCC 11303
Substrates and products: L-Aspartate -> beta-Ala + CO2 [Escherichia coli, Escherichia coli B / ATCC 11303]
Activators (+): Pyruvoyl group (1 mol of pyruvate is covalently bound per mol of enzyme) [Escherichia coli]
Inhibitors (-): beta-hydroxy-DL-Asp [Escherichia coli]; CuCl (10 mM, 88% inhibition) [Escherichia coli]; D-Ser [Escherichia coli]; hydroxylamine [Escherichia coli]; KCl (200 mM, 63% inhibition) [Escherichia coli]; L-cysteic acid [Escherichia coli]; L-Glu [Escherichia coli]; L-Ser [Escherichia coli]; NaBH4 [Escherichia coli]; oxaloacetate [Escherichia coli]; phenylhydrazine [Escherichia coli]; succinate [Escherichia coli]
KM: 0.16 mM for L-Asp [Escherichia coli]
Specific activity: 0.65 µmol/min/mg [Escherichia coli]
Molecular weight: 58000 Da (gel filtration) [Escherichia coli]
pH optimum: 6.5-7.5 [Escherichia coli]
pH range: 5.3-8.6 (half-maximal activity at pH 5.3 and at pH 8.6) [Escherichia coli]
Temperature optimum: 55 °C [Escherichia coli]
Temperature range: 26-78 °C (half-maximal activity at 26°C and at 78°C) [Escherichia coli]

Williamson, J.M.; Brown, G.M. Purification and properties of L-aspartate-alpha-decarboxylase, an enzyme that catalyzes the formation of beta-alanine in Escherichia coli (1979), J. Biol. Chem., 254, 8074-8082.
Organisms: Escherichia coli, Escherichia coli B / ATCC 11303
Substrates and products: L-Aspartate -> beta-Ala + CO2 [Escherichia coli, Escherichia coli B / ATCC 11303]
Activators (+): Pyruvoyl group 1 mol of pyruvate is covalently bound per mol of enzyme [Escherichia coli]
Inhibitors (-): beta-hydroxy-DL-Asp [Escherichia coli]; CuCl 10 mM, 88% inhibition [Escherichia coli]; D-Ser [Escherichia coli]; hydroxylamine [Escherichia coli]; KCl 200 mM, 63% inhibition [Escherichia coli]; L-cysteic acid [Escherichia coli]; L-Glu [Escherichia coli]; L-Ser [Escherichia coli]; NaBH4 [Escherichia coli]; oxaloacetate [Escherichia coli]; phenylhydrazine [Escherichia coli]; succinate [Escherichia coli]
Molecular weight: 58000 gel filtration [Escherichia coli]
Temperature optimum: 55 [Escherichia coli]
KM (mM): 0.16 L-Asp [Escherichia coli]
Specific activity (µmol/min/mg): 0.65 [Escherichia coli]
Temperature Range [°C]: 26 78 half-maximal activity at 26°C and at 78°C [Escherichia coli]
pH Optimum: 6.5 7.5 [Escherichia coli]
pH Range: 5.3 8.6 half-maximal activity at pH 5.3 and at pH 8.6 [Escherichia coli]

Albert, A.; Dhanaraj, V.; Genschel, U.; Khan, G.; Ramjee, M.K.; Pulido, R.; Sibanda, B.L.; von Delft, F.; Witty, M.; Blundell, T.L.; Smith, A.G.; Abell, C. Crystal structure of aspartate decarboxylase at 2.2 A resolution provides evidence for an ester in protein self-processing (1998), Nat. Struct. Biol., 5, 289-293.
Organisms: Escherichia coli
Substrates and products: L-Aspartate -> beta-Ala + CO2
Activators (+): Pyruvoyl group (catalytic pyruvoyl groups at three active sites and an ester at the fourth. The ester is an intermediate in the autocatalytic self-processing leading to formation of the pyruvoyl group)
Subunits: tetramer (crystallographic data. Tetramer with pseudofour-fold rotational symmetry. The subunits are six-stranded beta-barrels capped by small alpha-helices at each end. The active sites are located between adjacent subunits)
Crystal structure: crystal structure at 2.2. A resolution

Ramjee, M.K.; Genschel, U.; Abell, C.; Smith, A.G. Escherichia coli L-aspartate alpha-decarboxylase: preprotein processing and observation of reaction intermediates by electrospray mass spectrometry (1997), Biochem. J., 323, 661-669.
Organisms: Escherichia coli
Substrates and products: L-Aspartate -> beta-Ala + CO2
Activators (+): Pyruvoyl group (contains 3 pyruvoyl groups per tetrameric enzyme)
KM: 0.151 mM for L-Asp
kcat: 0.57 s-1 for L-Asp
Subunits: tetramer (x * 2800, beta, + x * 11000, alpha, + x * 13800, pi, SDS-PAGE, enzyme comprises principally the unprocessed pi-subunit, with a small proportion of the alpha-subunit and the beta-subunit. The enzyme is synthesized initially as an inactive proenzyme, the pi-protein, which is proteolytically cleaved at a specific X-Ser bond to produce a beta-subunit with XOH at its C-terminus and an alpha-subunit with a pyruvoyl group at its N-terminus, derived from serine)
Molecular weight: 11000 Da (x * 2800, beta, + x * 11000, alpha, + x * 13800, pi, SDS-PAGE, enzyme comprises principally the unprocessed pi-subunit, with a small proportion of the alpha-subunit and the beta-subunit. The enzyme is synthesized initially as an inactive proenzyme, the pi-protein, which is proteolytically cleaved at a specific X-Ser bond to produce a beta-subunit with XOH at its C-terminus and an alpha-subunit with a pyruvoyl group at its N-terminus, derived from serine); 13800 Da (x * 2800, beta, + x * 11000, alpha, + x * 13800, pi, SDS-PAGE, enzyme comprises principally the unprocessed pi-subunit, with a small proportion of the alpha-subunit and the beta-subunit. The enzyme is synthesized initially as an inactive proenzyme, the pi-protein, which is proteolytically cleaved at a specific X-Ser bond to produce a beta-subunit with XOH at its C-terminus and an alpha-subunit with a pyruvoyl group at its N-terminus, derived from serine); 59000 Da (gel filtration)
Cloning: overexpression
Purification: recombinant enzyme

Kwon, A.R.; Lee, B.I.; Han, B.W.; Ahn, H.J.; Yang, J.K.; Yoon, H.J.; Suh, S.W. Crystallization and preliminary X-ray crystallographic analysis of aspartate 1-decarboxylase from Helicobacter pylori (2002), Acta Crystallogr. Sect. D, 58, 861-863.
Organisms: Helicobacter pylori
Natural substrates and products: L-aspartate -> beta-alanine + CO2 (step in the major route of beta-alanine production for pantothenate biosynthesis in bacteria)
Substrates and products: L-aspartate -> beta-alanine + CO2 (alpha-decarboxylation)
Localisation: soluble (recombinant enzyme)
Crystal structure: recombinant enzyme in the presence of the substrate analogue isoasparagine, hanging-drop vapour-diffusion method, X-ray analysis
Cloning: panD gene, overexpression in Escherichia coli C41(DE3)
Purification: recombinant enzyme
Names used: PanD

Dusch, N.; Pühler, A.; Kalinowski, J. Expression of the Corynebacterium glutamicum panD gene encoding L-aspartate-alpha-decarboxylase leads to pantothenate overproduction in Escherichia coli (1999), Appl. Environ. Microbiol., 65, 1530-1539.
Organisms: Corynebacterium glutamicum, Escherichia coli, Escherichia coli MG1655
Protein: panD (Q9X4N0) (strain ATCC 13032) [Corynebacterium glutamicum]; panD (P0A790) [Escherichia coli, Escherichia coli MG1655]
Natural substrates and products: L-aspartate -> beta-alanine + CO2 (essential for beta-alanine synthesis, involved in pantothenate biosynthesis) [Corynebacterium glutamicum]; L-aspartate -> beta-alanine + CO2 (involved in pantothenate biosynthesis) [Escherichia coli, Escherichia coli MG1655]
Substrates and products: L-aspartate -> beta-alanine + CO2 [Corynebacterium glutamicum]; L-aspartate -> beta-alanine + CO2 (alpha-decarboxylation) [Escherichia coli, Escherichia coli MG1655]
Cofactors: requires pyruvate as a covalently bound, catalytically active prosthetic group, pyruvoyl-dependent enzyme, the pyruvoyl group is generated at a specific internal serine residue of the inactive pi-protein with the coincident cleavage of the Gly-Ser bond [Escherichia coli]
Post-translational modification: proteolytic modification (panD is initially translated as inactive precursor pi-protein which is slowly proteolytically cleaved at a specific Gly-Ser bond producing two dissimilar subunits, autocatalytic mechanism) [Escherichia coli]; proteolytic modification (the panD gene product is efficiently proteolytically processed into two subunits, an 11 kDa alpha-subunit and a 2.7 kDa beta-subunit, Gly-24/Ser-25 may be the processing site of the initially translated pi-protein) [Corynebacterium glutamicum]
Variants: panD insertion mutant ND2 completely lacks enzyme activity and exhibits beta-alanine auxotrophy [Corynebacterium glutamicum]; panD mutants [Escherichia coli]
Subunits: x * 14100, pi-protein, calculated from the amino acid sequence [Corynebacterium glutamicum]; tetramer (active enzyme is a tetramer composed of three alpha- and beta-subunits and an incompletely processed pi-protein) [Escherichia coli]
Molecular weight: 14100 Da (x * 14100, pi-protein, calculated from the amino acid sequence) [Corynebacterium glutamicum]
Temperature optimum: 37 °C (assay at) [Corynebacterium glutamicum]
Cloning: panD gene, overexpression in Corynebacterium glutamicum with 4fold increased enzyme activity and in Escherichia coli with 3fold increased enzyme activity [Escherichia coli]; panD gene, sequencing, overexpression in Corynebacterium glutamicum with 288fold increased enzyme activity and in Escherichia coli with 41fold increased enzyme activity [Corynebacterium glutamicum]
Names used: PanD [Corynebacterium glutamicum, Escherichia coli]

Saldanha, S.A.; Birch, L.M.; Webb, M.E.; Nabbs, B.K.; von Delft, F.; Smith, A.G.; Abell, C. Identification of Tyr58 as the proton donor in the aspartate-alpha-decarboxylase reaction (2001), Chem. Commun. (Camb.), 2001, 1760-1761.
Organisms: Escherichia coli
Reaction and mechanism: L-aspartate = beta-alanine + CO2 detailed catalytic mechanism
Natural substrates and products: L-aspartate; comment, then products: involved in the biosynthesis of pantothenate beta-alanine + CO2
Substrates and products: L-aspartate reaction occurs with retention of configuration, Tyr58 acts as proton donor in the decarboxylation mechanism, the active sites are between subunits, mechanism involves formation of an imine between the amino group of aspartate and an integral pyruvoyl group formed by an autocatalytic posttranslational modification; products: beta-alanine + CO2; L-aspartate involved in the biosynthesis of pantothenate; products: beta-alanine + CO2
Post-translational modification: proteolytic modification an integral pyruvoyl group is formed by an autocatalytic posttranslational modification which cleaves the Gly-24/Ser-25 bond and converts Ser-25 into the pyruvoyl group
Subunits: tetramer 4 * 14000
Molecular weight: 14000 4 * 14000
Temperature optimum: 25 assay at
Cloning: panD gene overexpression
Purification: recombinant enzyme
Names used: ADC

Schmitzberger, F.; Kilkenny, M.L.; Lobley, C.M.C.; Webb, M.E.; Vinkovic, M.; Matak-Vinkovic, D.; Witty, M.; Chirgadze, D.Y.; Smith, A.G.; Abell, C.; Blundell, T.L. Structural constraints on protein self-processing in L-aspartate-alpha-decarboxylase (2003), EMBO J., 22, 6193-6204.
Organisms: Escherichia coli
Protein: panD (P0A790)
Natural substrates and products: L-aspartate -> beta-alanine + CO2 (major route of beta-alanine production essential for the biosynthesis of pantothenate)
Substrates and products: L-aspartate -> beta-alanine + CO2 (Thr-57 and a water molecule are probable catalytic residues able to support acid-base catalysis, enzyme structure)
Cofactors: the translated inactive proenzyme, pi-enzyme, self-processes to create its own covalently bound prosthetic group, a pyruvoyl cofactor, mechanism
Post-translational modification: proteolytic modification (ADC, which is translated as inactive pro-protein, i.e. pi-protein, undergoes intramolecular self-cleavage at Gly-24/Ser-25 producing the alpha- and beta-subunit, molecular mechanism of self-processing, slow process)
Variants: G24S (study of the structure and processing activity); H11A (study of the structure and processing activity); inactive Ala-24 and Ala-26 insertion mutants, study of the structure and processing activity; S25A (inactive mutant, study of the structure and processing activity); S25C (study of the structure and processing activity); S25T (inactive mutant, study of the structure and processing activity)
Subunits: homotetramer (4 * 14000, about, native pi-protein, secondary structure, SDS-PAGE)
Molecular weight: 14000 Da (4 * 14000, about, native pi-protein, secondary structure, SDS-PAGE)
Crystal structure: crystal structure of an unprocessed native proenzyme and of the mutants G24S, S25A, S25C, S25T, H11A, Ala-24 and Ala-26 insertion mutants, hanging-drop vapour-diffusion method
Cloning: overexpression in Escherichia coli
Purification: native pro-ADC and mutants
Names used: ADC

Chopra, S.; Pai, H.; Ranganathan, A. Expression, purification, and biochemical characterization of Mycobacterium tuberculosis aspartate decarboxylase, PanD (2002), Protein Expr. Purif., 25, 533-540.
Organisms: Mycobacterium tuberculosis, Mycobacterium tuberculosis H37Rv
Natural substrates and products: L-aspartate -> beta-alanine + CO2 (one of the most crucial steps in the pantothenate synthesis pathway) [Mycobacterium tuberculosis, Mycobacterium tuberculosis H37Rv]
Substrates and products: L-aspartate -> beta-alanine + CO2 [Mycobacterium tuberculosis, Mycobacterium tuberculosis H37Rv]
KM: 0.219 mM for L-aspartate (pH 7, 37°C, recombinant enzyme) [Mycobacterium tuberculosis]
kcat: 0.65 s-1 for L-aspartate (pH 7, 37°C, recombinant enzyme) [Mycobacterium tuberculosis]
Specific activity: 2.1 µmol/min/mg (pH 7, 37°C, recombinant enzyme) [Mycobacterium tuberculosis]
Localisation: soluble (recombinant enzyme) [Mycobacterium tuberculosis]
Post-translational modification: proteolytic modification (incubation of panD at 37°C for several hours results in a complete cleavage of the inactive pi-form into the two subunits alpha and beta, optimal cleavage at 37°C for 48 h, cleavage mechanism) [Mycobacterium tuberculosis]
Subunits: tetramer (4 * 16000, recombinant enzyme, inactive pi-proenzyme, which is cleaved into the 13.22 kDa alpha-subunit and 2.74 kDa beta-subunit, processing is not essential for tetramer formation, SDS-PAGE) [Mycobacterium tuberculosis]
Molecular weight: 16000 Da (4 * 16000, recombinant enzyme, inactive pi-proenzyme, which is cleaved into the 13.22 kDa alpha-subunit and 2.74 kDa beta-subunit, processing is not essential for tetramer formation, SDS-PAGE) [Mycobacterium tuberculosis]; 64000 Da (gel filtration) [Mycobacterium tuberculosis]
pH optimum: 7 (assay at) [Mycobacterium tuberculosis]
Temperature optimum: 37 °C (assay at) [Mycobacterium tuberculosis]
Cloning: panD gene, overexpression in Escherichia coli, sequencing [Mycobacterium tuberculosis]
Purification: recombinant enzyme [Mycobacterium tuberculosis]
Application: pharmacology (Mycobacterium tuberculosis is the etiological agent of tuberculosis and PanD is a potential drug target) [Mycobacterium tuberculosis]
Names used: PanD [Mycobacterium tuberculosis]

Phillips, A.M.; Smart, R.; Strauss, R.; Brembs, B.; Kelly, L.E. The Drosophila black enigma: The molecular and behavioural characterization of the black1 mutant allele (2005), Gene, 351, 131-142.
Organisms: Drosophila melanogaster
Protein: black1 mutant
Variants: black1 mutant flies have significantly reduced enzyme activity in adults and at purpuration formation, and no enzyme protein
Subunits: x * 58000, SDS-PAGE
Molecular weight: 58000 Da (x * 58000, SDS-PAGE)
Names used: Dgad2

Lee, B.I.; Suh, S.W. Crystal structure of the Schiff base intermediate prior to decarboxylation in the catalytic cycle of aspartate alpha-decarboxylase (2004), J. Mol. Biol., 340, 1-7.
Organisms: Helicobacter pylori
Protein: panD (P56065)
Reaction and mechanism: L-aspartate = beta-alanine + CO2 (in the apo structure, N-terminal Ser25 of alpha chain is converted to pyruvoyl group. Substrate analogue isoasparagine becomes covalently attached to the pyruvoyl group forming the Schiff base intermediate prior to decarboxylation)
Post-translational modification: proteolytic modification (self-processing of subunits at Gly24-Ser25 producing beta-chain with residues 1-24 and alpha chain with residues 25-117. In the apo structure, Ser25, which forms the N-terminus of alpha chain, is converted to a pyruvoyl group)
Crystal structure: both apo form and in complex with isoasparagine

Fouad, W.M.; Rathinasabapathi, B. Expression of bacterial L-aspartate-alpha-decarboxylase in tobacco increases beta-alanine and pantothenate levels and improves thermotolerance (2006), Plant Mol. Biol., 60, 495-505.
Organisms: Escherichia coli
Protein: gene panD
Natural substrates and products: L-aspartate -> beta-alanine + CO2
Variants: the expression of the enzyme in transgenic Nicotiana tabacum cv. Havana 38 leads to increased beta-alanine and pantothenate levels and improved thermotolerance in the tobacco plants, growth of homozygous lines expressing the bacterial enzyme is less affected than that of the control lines when the plants are stressed for 1 week at 35°C, tobacco seed germination at 42C is improved, phenotype,overview
Subunits: x * 13800, SDS-PAGE
Molecular weight: 13800 Da (x * 13800, SDS-PAGE)
pH optimum: 7 (assay at)
Temperature optimum: 37 °C (assay at)
Thermal stability: thermotolerance of transgenic tobacco plants expressing the enzyme, overview
Cloning: gene panD, subcloning and expression in strain DH5alpha, BL21(DE3), and in an enzyme-deficient strain, functional expression under the constitutive CaMV 35S promoter in transgenic Nicotiana tabacum cv. Havana 38 leaves using the Agrobacterium tumefaciens transfection system
Purification: recomnbinant enzyme from strain BL21(DE3) by anion exchange chromatography
Names used: ADC; L-Aspartate-alpha-decarboxylase

Gopalan, G.; Chopra, S.; Ranganathan, A.; Swaminathan, K. Crystal structure of uncleaved L-aspartate-alpha-decarboxylase from Mycobacterium tuberculosis (2006), Proteins, 65, 796-802.
Organisms: Mycobacterium tuberculosis
Natural substrates and products: L-aspartate -> beta-alanine + CO2 (the enzyme is a critical regulatory enzyme in the pantothenate biosynthetic pathway)
Substrates and products: L-aspartate -> beta-alanine + CO2 (Ser25 is the catalytic residue, self-processing and catalytic mechanism, overview)
Source tissue: enzyme expression analysis
Post-translational modification: proteolytic modification (the enzyme is autocatalytically self-processing, overview)
Subunits: octamer (two tetramers forming a pseudo fourfold rotational symmetry, the enzyme protein shows a double-psi beta-barrel structure)
Crystal structure: purified recombinant His-tagged unprocessed, native precursor ADC, vapor diffusion hanging drop method, the precipitant solution contains 0.1 M sodium cacodylate, pH 6.5, 1.5 M magnesium sulfate, and 20% w/v PEG 2000, 15 days, cryoprotection by 20% v/v glycerol, X-ray diffraction structure determination and analysis at 2.99 A resolution
Cloning: ADC expression analysis, expression of the HIs-tagged enzyme in Escherichia coli
Purification: recombinant His-tagged enzyme from Escherichia coli by nickel affinity chromatography and gel filtration
Application: drug development (the enzyme is a target for structure-based drug development)
Names used: ADC; L-Aspartate-alpha-decarboxylase; the enzyme belongs to a small class of self-cleaving and pyruvoyl-dependent amino acid decarboxylases

Arakane, Y.; Lomakin, J.; Beeman, R.W.; Muthukrishnan, S.; Gehrke, S.H.; Kanost, M.R.; Kramer, K.J. Molecular and functional analyses of amino acid decarboxylases involved in cuticle tanning in Tribolium castaneum (2009), J. Biol. Chem., 284, 16584-16594.
Organisms: Tribolium castaneum, Tribolium castaneum GA-1
Protein: A7U8C7 (red flour beetle) [Tribolium castaneum, Tribolium castaneum GA-1]
Substrates and products: L-aspartic acid -> beta-alanine + CO2 [Tribolium castaneum, Tribolium castaneum GA-1]
Expression: up-regulated (ADC mRNA is most abundant prior to the pupal-adult molt) [Tribolium castaneum]

Fouad, W.M.; Altpeter, F. Transplastomic expression of bacterial L-aspartate-alpha-decarboxylase enhances photosynthesis and biomass production in response to high temperature stress (2009), Transgenic Res., 18, 707-718.
Organisms: Escherichia coli
Substrates and products: L-aspartic acid -> beta-alanine + CO2
Cloning: expressed in Nicotiana tabacum
Names used: AspDC; L-Aspartate-alpha-decarboxylase

Lomakin, J.; Huber, P.A.; Eichler, C.; Arakane, Y.; Kramer, K.J.; Beeman, R.W.; Kanost, M.R.; Gehrke, S.H. Mechanical properties of the beetle elytron, a biological composite material (2011), Biomacromolecules, 12, 321-335.
Organisms: Tribolium castaneum
Protein: red flour beetle
Substrates and products: L-aspartate -> beta-alanine + CO2
Function: malfunction (ADC suppression favors formation of melanic pigment with a decrease in protein cross-linking)
Source tissue: elytrum; epidermal cell
Names used: ADC

de Villiers, J.; Koekemoer, L.; Strauss, E. 3-Fluoroaspartate and pyruvoyl-dependant aspartate decarboxylase: exploiting the unique characteristics of fluorine to probe reactivity and binding (2010), Chemistry, 16, 10030-10041.
Organisms: Escherichia coli, Mycobacterium tuberculosis
Substrates and products: L-aspartate -> beta-alanine + CO2 [Escherichia coli, Mycobacterium tuberculosis]; (2R,3R)-3-fluoroaspartic acid and (2R,3S)-3-fluoroaspartic acid can act as substrates of ADC enzymes for single turnover, but not catalytic, reactions [Escherichia coli, Mycobacterium tuberculosis]
Activators (+): Pyruvoyl group [Escherichia coli, Mycobacterium tuberculosis]
Inhibitors (-): 2-(difluoromethyl)-L-aspartic acid [Escherichia coli, Mycobacterium tuberculosis]; not inhibited by (2R,3R)-3-fluoroaspartic acid and (2R,3S)-3-fluoroaspartic acid [Escherichia coli, Mycobacterium tuberculosis]
Names used: ACD [Escherichia coli, Mycobacterium tuberculosis]

Webb, M.; Yorke, B.; Kershaw, T.; Lovelock, S.; Lobley, C.; Kilkenny, M.; Smith, A.; Blundell, T.; Pearson, A.; Abell, C. Threonine 57 is required for the post-translational activation of Escherichia coli aspartate alpha-decarboxylase (2014), Acta Crystallogr. Sect. D, 70, 1166-1172.
Organisms: Escherichia coli
Protein: panD (P0A790)
Natural substrates and products: L-aspartate -> beta-alanine + CO2
Cofactors: pyruvoyl cofactor (dependent on. Pathway for the formation of the pyruvoyl-dependent cofactor in ADC: the beta-hydroxyl of Ser25 attacks the carbonyl of the previous amino-acid residue (i) to form an oxyoxazolidine intermediate, which decomposes (ii) to form an ester intermediate. E1cB elimination (iii) forms a N-terminal dehydroalanyl residue which is hydrolysed (iv) to form the pyruvoyl cofactor (the alpha'-chain). The ester intermediate can also be hydrolysed to yield the inactive alpha'-chain)
Activators (+): role for Thr57 in the activation of the enzyme, while neither Tyr58 nor Tyr22 is required for the activation reaction, overview
Function: metabolism (the enzyme catalyzes the first step in the biosynthetic pathway of pantothenate and coenzyme A, pathway overview); role for Thr57 in the activation of the enzyme, its first role is that it acts as a general acid to support the formation of the ester intermediate by supporting the formation of the negative charge in the oxyoxazolidine intermediate, the second role is that after formation of the ester intermediate it acts as a general base to deprotonate the alpha-proton of Ser25, leading to chain cleavage and the formation of a dehydroalanine residue. Neither Tyr58 nor Tyr22 is required for the activation reaction, overview; physiological function (aspartate alpha-decarboxylase is a pyruvoyl-dependent decarboxylase required for the production of beta-alanine in the bacterial pantothenate (vitamin B5) biosynthesis pathway)
Post-translational modification: proteolytic modification (role for Thr57 in the activation of the enzyme, while neither Tyr58 nor Tyr22 is required for the activation reaction, overview)
Variants: I60A (site-directed mutagenesis, the PanD activation activity is affected); I86A (site-directed mutagenesis, the PanD activation activity is affected); S70A (site-directed mutagenesis, the PanD activation activity is affected); T57V (site-directed mutagenesis, mutation of Thr57 leads to abolition of the activation reaction at 37°C, structural consequences of mutation of Thr57, crystal structure, in the T57V mutant the unprocessed chain is displaced from the active site owing to the binding of a single molecule of the cryoprotectant malonate, overview); W47A (site-directed mutagenesis, the PanD activation activity is affected); Y22F (site-directed mutagenesis, the PanD activation activity is affected); Y58F (site-directed mutagenesis, the PanD activation activity is affected)
Crystal structure: purified recombinant T57V mutant enzyme, hanging drops by vapour diffusion with a 1:1 ratio of protein to precipitant, 7.5 mg/ml protein, 1.5-3.4 M sodium malonate, pH 4.0, method optimization, 17°C, X-ray diffraction structure determination and analysis at 1.62 A resolution, modeling
Names used: ADC; Aspartate alpha-decarboxylase

Webb, M.E.; Lobley, C.M.; Soliman, F.; Kilkenny, M.L.; Smith, A.G.; Blundell, T.L.; Abell, C. Structure of Escherichia coli aspartate alpha-decarboxylase Asn72Ala: probing the role of Asn72 in pyruvoyl cofactor formation (2012), Acta Crystallogr. Sect. F, 68, 414-417.
Organisms: Escherichia coli
Protein: panD (P0A790)
Natural substrates and products: L-aspartate -> beta-alanine + CO2
Cofactors: pyruvoyl cofactor (the pyruvoyl group is required for catalysis)
Function: evolution (the enzyme is a member of a small class of pyruvoyl-dependent decarboxylases, in which the enzyme-bound pyruvoyl cofactor is generated via the autocatalytic rearrangement of a serine residue via an ester intermediate)
Variants: N72A (site-directed mutagenesis, in the Asn72Ala mutant the C-terminal region residues are ordered, in contrast to the wild-type enzyme, owing to an interaction with the active site of the neighbouring symmetry-related multimer)
Crystal structure: purified recombinant mutant N72A, hanging drop vapour diffusion method, mixing of 0.001 ml of 19 mg /ml protein in 50 mM Tris-HCl, pH 8.0, with 0.001 ml of reservoir solution containing 1.6 M ammonium sulfate, pH 4.0, and equilibration against 0.5 ml of reservoir solution, 19°C, 3 days, cryoprotection by 1.8 M ammonium sulfate, 0.1 M citric acid, 30% glycerol pH 4.0 using 5% increments in glycerol concentration to prevent crystal dissolution, X-ray diffraction structure determination and analysis at 1.7 A resolution
Cloning: gene panD, expression of enzyme mutant N72A in Escherichia coli strain C41 (DE3)
Purification: recombinant enzyme mutant N72A from Escherichia coli strain C41 (DE3) to homogeneity
Names used: ADC; Aspartate alpha-decarboxylase

Monteiro, D.C.; Rugen, M.D.; Shepherd, D.; Nozaki, S.; Niki, H.; Webb, M.E. Formation of a heterooctameric complex between aspartate alpha-decarboxylase and its cognate activating factor, PanZ, is CoA-dependent (2012), Biochem. Biophys. Res. Commun., 426, 350-355.
Organisms: Escherichia coli
Natural substrates and products: L-aspartate -> beta-alanine + CO2
Substrates and products: L-aspartate -> beta-alanine + CO2
Activators (+): acetyl-CoA acetyl-CoA is required for activation; PanZ analysis of the protein complex between Escherichia coli PanD and PanZ in vitro using isothermal titration calorimetry and mass spectrometry and thereby determine the stoichiometry and affinity of the components of this protein complex, high affinity 4:4 heterooctameric complex, overview. Non-covalent interaction between the acetyl group of acetyl-CoA and the PanD zymogen may be required to induce activation Escherichia coli
Function: regulatory mechanisms for PanD activation and inactivation in vivo, overview
Variants: T57V site-directed mutagenesis
Cloning: gene panD, expression of His-tagged enzyme mutant T57V and PanZ in Escherichia coli strain DELTApanD DELTApanZ (DE3) Escherichia coli
Purification: recombinant His-tagged enzyme mutant T57V and PanZ from Escherichia coli strain DELTApanD DELTApanZ (DE3) by nickel affinity chromatography and gel filtration Escherichia coli
Names used: Aspartate alpha-decarboxylase
Organism: gene panD

Cui, W.; Shi, Z.; Fang, Y.; Zhou, L.; Ding, N.; Zhou, Z. Significance of Arg3, Arg54, and Tyr58 of L-aspartate alpha-decarboxylase from Corynebacterium glutamicum in the process of self-cleavage (2014), Biotechnol. Lett., 36, 121-126.
Organisms: Corynebacterium glutamicum, Corynebacterium glutamicum ATCC 13032
Protein: panD (Q9X4N0) (gene panD) [Corynebacterium glutamicum, Corynebacterium glutamicum ATCC 13032]
Natural substrates and products: L-aspartate -> beta-alanine + CO2 [Corynebacterium glutamicum, Corynebacterium glutamicum ATCC 13032]
Substrates and products: the enzyme performs self-cleavage for catalytic activition [Corynebacterium glutamicum, Corynebacterium glutamicum ATCC 13032]
Specific activity: 2.4 µmol/min/mg (self-cleavage activity, purified recombinant mutant Z58A, pH 7.4, 37°C) [Corynebacterium glutamicum]; 2.6 µmol/min/mg (self-cleavage activity, purified recombinant mutant Z58T, pH 7.4, 37°C) [Corynebacterium glutamicum]; 3.5 µmol/min/mg (self-cleavage activity, purified recombinant mutant R54A, pH 7.4, 37°C) [Corynebacterium glutamicum]; 4 µmol/min/mg (self-cleavage activity, purified recombinant mutant R54K, pH 7.4, 37°C) [Corynebacterium glutamicum]; 690 µmol/min/mg (self-cleavage activity, purified recombinant wild-type enzyme, pH 7.4, 37°C) [Corynebacterium glutamicum]
Function: three key amino acid residues, R54, Y58, and R3, of L-aspartate alpha-decarboxylase act remotely from its cleavage site for its functional self-cleavage as well as for its catalytic activity. Highly conserved R54 residue contributes to the enzyme substrate specificity, and the highly conserved Y58 residue acts as the proton donor in the decarboxylation reaction. R54 and Y58 residues are also related with the self-cleavage process. The R54 and Y58 residues also block the formation of the active pyruvoyl cofactor, therefore the R54 and Y58 residues are assisting the R3 residue in the ADC self-cleavage process [Corynebacterium glutamicum]
Variants: R3A (site-directed mutagenesis, the mutant is no longer able to activate via self-cleavage) [Corynebacterium glutamicum]; R3D (site-directed mutagenesis, the mutant is no longer able to activate via self-cleavage) [Corynebacterium glutamicum]; R3E (site-directed mutagenesis, the mutant is no longer able to activate via self-cleavage) [Corynebacterium glutamicum]; R3L (site-directed mutagenesis, the mutant is no longer able to activate via self-cleavage) [Corynebacterium glutamicum]; R3N (site-directed mutagenesis, the mutant is no longer able to activate via self-cleavage) [Corynebacterium glutamicum]; R3Q (site-directed mutagenesis, the mutant is no longer able to activate via self-cleavage) [Corynebacterium glutamicum]; R54A (site-directed mutagenesis, the mutant shows highly reduced self-cleavage activity compared to the wild-type enzyme) [Corynebacterium glutamicum]; R54K (site-directed mutagenesis, the mutant shows highly reduced self-cleavage activity compared to the wild-type enzyme) [Corynebacterium glutamicum]; Y58A (site-directed mutagenesis, the mutant shows highly reduced self-cleavage activity compared to the wild-type enzyme) [Corynebacterium glutamicum]; Y58T (site-directed mutagenesis, the mutant shows highly reduced self-cleavage activity compared to the wild-type enzyme) [Corynebacterium glutamicum]
Subunits: proform enzyme structure homology modeling, overview [Corynebacterium glutamicum]
pH optimum: 7.4 (assay at) [Corynebacterium glutamicum]
Temperature optimum: 37 °C (assay at) [Corynebacterium glutamicum]
Cloning: gene panD, expression of wild-type and mutant enzymes in Escherichia coli [Corynebacterium glutamicum]
Purification: recombinant wild-type and mutant enzymes from Escherichia coli [Corynebacterium glutamicum]
Names used: ADC [Corynebacterium glutamicum]; L-Aspartate alpha-decarboxylase [Corynebacterium glutamicum]